Steroid hormone biosynthesis

ModelSEED model template for archaea, version 6. Each reaction is followed by the functional roles that bring it into a model.

3-phosphoadenylylsulfate + Estradiol <=> Adenosine 3-5-bisphosphate + H+ + Estradiol-17beta 3-sulfate (rxn00385; conditional)
NAD + Pregnenolone <=> NADH + H+ + Progesterone (rxn01586; conditional)
NADH + H+ + Progesterone <=> NAD + 20alpha-Hydroxyprogesterone (rxn01582; conditional)
NAD + 17alpha-Estradiol <=> NADH + H+ + Estrone (rxn01688; conditional)
3-phosphoadenylylsulfate + Estrone <=> Adenosine 3-5-bisphosphate + H+ + Estrone 3-sulfate (rxn01690; conditional)
H2O + Estrone 3-sulfate <=> Sulfate + H+ + Estrone (rxn02798; conditional)
  requires: arylsulfatase (EC 3.1.6.1)
NADH + O2 + H+ + Estrone => H2O + NAD + 2-Hydroxyestrone (rxn01694; conditional)
S-Adenosyl-L-methionine + 2-Hydroxyestrone <=> S-Adenosyl-homocysteine + H+ + 2-Methoxyestrone (rxn03258; conditional)
3-phosphoadenylylsulfate + 2-Methoxyestrone <=> Adenosine 3-5-bisphosphate + H+ + 2-Methoxyestrone 3-sulfate (rxn00386; conditional)
NADP + 17alpha-Estradiol <=> NADPH + H+ + Estrone (rxn01689; conditional)
NADPH + O2 + H+ + Estrone => H2O + NADP + 2-Hydroxyestrone (rxn01695; conditional)
NAD + Estradiol <=> NADH + H+ + Estrone (rxn01692; conditional)
NADPH + O2 + H+ + Estrone => H2O + NADP + 16alpha-Hydroxyestrone (rxn01696; conditional)
NAD + Estriol <=> NADH + H+ + 16alpha-Hydroxyestrone (rxn03200; conditional)
NADP + Estriol <=> NADPH + H+ + 16alpha-Hydroxyestrone (rxn03201; conditional)
NADP + Estradiol <=> NADPH + H+ + Estrone (rxn01693; conditional)
UDPglucuronate + Estrone <=> UDP + Estrone glucuronide (rxn01697; conditional)
NAD + Androsterone <=> NADH + H+ + Androstanedione (rxn01793; conditional)
NADP + Androsterone <=> NADPH + H+ + Androstanedione (rxn01794; conditional)
UDPglucuronate + Androsterone <=> UDP + Androsterone glucuronide (rxn01795; conditional)
NADH + O2 + H+ + Estradiol => H2O + NAD + 2-OH-Estradiol (rxn02214; conditional)
S-Adenosyl-L-methionine + 2-OH-Estradiol <=> S-Adenosyl-homocysteine + H+ + 2-Methoxyestradiol-17beta (rxn03260; conditional)
3-phosphoadenylylsulfate + 2-Methoxyestradiol-17beta <=> Adenosine 3-5-bisphosphate + H+ + 2-Methoxyestradiol-17beta 3-sulfate (rxn00387; conditional)
NADPH + O2 + H+ + Estradiol => H2O + NADP + Estriol (rxn02215; conditional)
UDPglucuronate + Estriol <=> UDP + 16-Glucuronide-estriol (rxn03202; conditional)
NADPH + O2 + H+ + Estradiol => H2O + NADP + 2-OH-Estradiol (rxn02216; conditional)
UDPglucuronate + Estradiol <=> UDP + Estradiol-17beta 3-glucuronide (rxn02217; conditional)
NADP + 17alpha,20alpha-Dihydroxypregn-4-en-3-one <=> NADPH + H+ + 17alpha-Hydroxyprogesterone (rxn02384; conditional)
17alpha-Hydroxyprogesterone <=> Acetaldehyde + Androstenedione (rxn01341; conditional)
17alpha-Hydroxypregnenolone <=> Acetaldehyde + DHA (rxn12159; conditional)
NAD + DHA <=> NADH + H+ + Androstenedione (rxn01337; conditional)
NADP + 5beta-Androstane-3,17-dione <=> NADPH + H+ + Androstenedione (rxn14099; conditional)
NAD + 17alpha-Hydroxypregnenolone <=> NADH + H+ + 17alpha-Hydroxyprogesterone (rxn02385; conditional)
O2 + 2 H+ + 17alpha-Hydroxyprogesterone + Reducedferredoxin => H2O + 21-Deoxycortisol + Oxidizedferredoxin (rxn11982; conditional)
NADPH + H+ + Aldosterone <=> NADP + 11beta,21-Dihydroxy-3,20-oxo-5beta-pregnan-18-al (rxn02636; conditional)
NAD + 3alpha,11beta,21-Trihydroxy-20-oxo-5beta-pregnan-18-al <=> NADH + H+ + 11beta,21-Dihydroxy-3,20-oxo-5beta-pregnan-18-al (rxn03305; conditional)
NADP + 3alpha,11beta,21-Trihydroxy-20-oxo-5beta-pregnan-18-al <=> NADPH + H+ + 11beta,21-Dihydroxy-3,20-oxo-5beta-pregnan-18-al (rxn03306; conditional)
NAD + 21-Hydroxypregnenolone <=> NADH + H+ + DOC (rxn02905; conditional)
O2 + 2 H+ + DOC + Reducedferredoxin => H2O + Corticosterone + Oxidizedferredoxin (rxn06507; conditional)
NAD + Corticosterone <=> NADH + H+ + 11-Dehydrocorticosterone (rxn02717; gapfilling)
NADP + Corticosterone <=> NADPH + H+ + 11-Dehydrocorticosterone (rxn02718; conditional)
NAD + Etiocholan-3alpha-ol-17-one <=> NADH + H+ + 5beta-Androstane-3,17-dione (rxn03000; conditional)
NADP + Etiocholan-3alpha-ol-17-one <=> NADPH + H+ + 5beta-Androstane-3,17-dione (rxn03001; conditional)
UDPglucuronate + Etiocholan-3alpha-ol-17-one <=> UDP + Etiocholan-3alpha-ol-17-one 3-glucuronide (rxn03024; conditional)
NADPH + O2 + H+ + 17alpha-Hydroxypregnenolone => H2O + NADP + 17alpha,21-Dihydroxypregnenolone (rxn03196; conditional)
O2 + 2 H+ + 17alpha,21-Dihydroxypregnenolone + Reducedferredoxin => H2O + 11beta,17alpha,21-Trihydroxypregnenolone + Oxidizedferredoxin (rxn12002; conditional)
NADH + H+ + Cortisol <=> NAD + 11beta,17alpha,21-Trihydroxypregnenolone (rxn02038; conditional)
NADH + H+ + 4-Androsten-16alpha-ol-3,17-dione <=> NAD + 16alpha-Hydroxydehydroepiandrosterone (rxn03198; conditional)
NAD + Cortolone <=> NADH + H+ + Urocortisone (rxn03301; conditional)
NAD + Urocortisone <=> NADH + H+ + 4,5beta-Dihydrocortisone (rxn03299; conditional)
NADP + 4,5beta-Dihydrocortisone <=> NADPH + H+ + Cortisone (rxn02070; conditional)
NAD + Cortisol <=> NADH + H+ + Cortisone (rxn02034; conditional)
NADP + Cortisol <=> NADPH + H+ + Cortisone (rxn02035; conditional)
NAD + Cortol <=> NADH + H+ + Urocortisol (rxn03304; conditional)
NAD + Urocortisol <=> NADH + H+ + 5beta-Pregnane-11beta,17alpha,21-triol-3,20-dione (rxn03302; conditional)
NADP + 5beta-Pregnane-11beta,17alpha,21-triol-3,20-dione <=> NADPH + H+ + Cortisol (rxn02039; conditional)
NAD + Tetrahydrocorticosterone <=> NADH + H+ + 5beta-Pregnane-11beta,21-diol-3,20-dione (rxn03307; conditional)
NADP + Tetrahydrocorticosterone <=> NADPH + H+ + 5beta-Pregnane-11beta,21-diol-3,20-dione (rxn03308; conditional)
NADP + Tetrahydrocorticosterone <=> NADPH + H+ + 5beta-Pregnane-3alpha,21-diol-11,20-dione (rxn03310; conditional)
NAD + 5beta-Pregnane-3alpha,21-diol-11,20-dione <=> NADH + H+ + 21-Hydroxy-5beta-pregnane-3,11,20-trione (rxn03311; conditional)
NADP + 5beta-Pregnane-3alpha,21-diol-11,20-dione <=> NADPH + H+ + 21-Hydroxy-5beta-pregnane-3,11,20-trione (rxn03312; conditional)
NAD + 3alpha,20alpha,21-Trihydroxy-5beta-pregnane-11-one <=> NADH + H+ + 5beta-Pregnane-3alpha,21-diol-11,20-dione (rxn03313; conditional)
NAD + Diol <=> NADH + H+ + 3alpha-Hydroxy-5beta-pregnane-20-one (rxn03316; conditional)
NAD + 3alpha-Hydroxy-5beta-pregnane-20-one <=> NADH + H+ + 5beta-Pregnane-3,20-dione (rxn03314; conditional)
NADPH + H+ + Progesterone <=> NADP + 5beta-Pregnane-3,20-dione (rxn01588; conditional)
NADP + 3alpha-Hydroxy-5beta-pregnane-20-one <=> NADPH + H+ + 5beta-Pregnane-3,20-dione (rxn03315; conditional)
NADH + H+ + Cortodoxone <=> NAD + 17alpha,21-Dihydroxypregnenolone (rxn03317; conditional)
NADPH + O2 + H+ + 20alpha-Hydroxycholesterol => H2O + NADP + 17alpha,20alpha-Dihydroxycholesterol (rxn03320; conditional)
O2 + 2 H+ + Cortodoxone + Reducedferredoxin => H2O + Cortisol + Oxidizedferredoxin (rxn06262; conditional)
NAD + 11beta-Hydroxytestosterone <=> NADH + H+ + 4-Androsten-11beta-ol-3,17-dione (rxn14007; conditional)
NADP + 4-Androsten-11beta-ol-3,17-dione <=> NADPH + H+ + Adrenosterone (rxn03256; conditional)
NADPH + H+ + Androstanolone <=> NADP + Androstan-3alpha,17beta-diol (rxn14041; conditional)
NADPH + O2 + H+ + Pregnenolone => H2O + NADP + 7alpha-Hydroxypregnenolone (rxn14164; conditional)
NADP + Allopregnan-20alpha-ol-3-one <=> NADPH + H+ + 5alpha-Pregnane-3,20-dione (rxn14177; conditional)
NADP + 5alpha-Pregnane-3,20-dione <=> NADPH + H+ + Progesterone (rxn01583; conditional)
NADPH + H+ + Progesterone <=> NADP + 20alpha-Hydroxyprogesterone (rxn01584; conditional)
NADP + 11beta-Hydroxytestosterone <=> NADPH + H+ + 4-Androsten-11beta-ol-3,17-dione (rxn14276; conditional)
NADP + 5beta-Dihydrotestosterone <=> NADPH + H+ + Testosterone (rxn14291; conditional)
NADH + H+ + Testosterone <=> NAD + Androstenediol (rxn01809; conditional)
NAD + Androstenediol <=> NADH + H+ + DHA (rxn02446; conditional)
3-phosphoadenylylsulfate + DHA <=> Adenosine 3-5-bisphosphate + H+ + Dehydroepiandrosterone sulfate (rxn02445; conditional)
H2O + Dehydroepiandrosterone sulfate <=> Sulfate + H+ + DHA (rxn02444; conditional)
NADPH + O2 + H+ + DHA => H2O + NADP + 16alpha-Hydroxydehydroepiandrosterone (rxn02448; conditional)
NADPH + H+ + Allopregnan-20alpha-ol-3-one <=> NADP + Allopregnane-3alpha,20alpha-diol (rxn14375; conditional)
NADP + Allopregnane-3alpha,20alpha-diol <=> NADPH + H+ + 3-alpha-OH DHP (rxn14179; conditional)
NADPH + H+ + 5alpha-Pregnane-3,20-dione <=> NADP + 3-alpha-OH DHP (rxn14124; conditional)
UDPglucuronate + Testosterone <=> UDP + Testosterone glucuronide (rxn01812; conditional)
NADP + Androstenediol <=> NADPH + H+ + DHA (rxn02447; conditional)
NADPH + O2 + H+ + DHA => H2O + NADP + 7alpha-OH-DHEA (rxn14327; conditional)
UDPglucuronate + 2-Methoxyestrone <=> UDP + 2-Methoxyestrone 3-glucuronide (rxn03025; conditional)
UDPglucuronate + 2-Methoxyestradiol-17beta <=> UDP + 2-Methoxy-estradiol-17beta 3-glucuronide (rxn03026; conditional)
NADPH + H+ + 4,5beta-Dihydrocortisone <=> NADP + Urocortisone (rxn03300; conditional)
NADP + Urocortisol <=> NADPH + H+ + 5beta-Pregnane-11beta,17alpha,21-triol-3,20-dione (rxn03303; conditional)
O2 + 2 H+ + Progesterone + Reducedferredoxin => H2O + 11beta-Hydroxyprogesterone + Oxidizedferredoxin (rxn06133; conditional)
NADPH + H+ + Allopregnane-21-ol-3,20-dione <=> NADP + 5-alpha-THDOC (rxn14176; conditional)
NADPH + H+ + DOC <=> NADP + Allopregnane-21-ol-3,20-dione (rxn14322; conditional)